PSF3 (SGD:S000005506)
GO-CAM causal activity model. Organism: Saccharomyces cerevisiae S288C.

Annotated activities:
- PSF3 acts in double-strand break repair via break-induced replication [mutant phenotype: PMID 20516198]
- PSF3 has no recorded molecular function [no data found: GO_REF:0000015]
- PSF3 acts in DNA-templated DNA replication [genetic interaction: PMID 12730134]
Other statements:
- PSF3 (part of CMG complex) [direct assay: PMID 26524492]
- PSF3 (part of DNA replication preinitiation complex) [physical interaction: PMID 12730134]
- PSF3 (part of GINS complex) [physical interaction: PMID 12730134]